4-coumarate degradation (aerobic)

Organisms with evidence: Arabidopsis thaliana, Petunia x hybrida, Rhodopseudomonas palustris CGA009, Hypericum calycinum, Lithospermum erythrorhizon, Sphingomonas sp. SYK6, Petroselinum crispum, Pseudomonas sp. CBS3, Pseudomonas putida, Marinomonas mediterranea MMB-1, Hormoscilla spongeliae SP12, Pseudomonas fluorescens
Source: MetaCyc
The source copy stores no step order; order and directions below are inferred from shared metabolites.

Reactions in order:
1. 4-coumarate + coenzyme A + ATP => (E)-4-coumaroyl-CoA + AMP + diphosphate (EC 6.2.1.12; 4-COUMARATE--COA-LIGASE-RXN)
   enzyme: 4-coumarate coenzyme A ligase [Arabidopsis thaliana], encoded by 4CL2 (At3g21240), 4CL1 (At1g51680), 4CL3 (At1g65060), 4CL5
   enzyme: 4-coumarate:CoA ligase [Petunia x hybrida], encoded by CNL (I3PB36); located in peroxisome
   enzyme: 4-coumarate-CoA ligase [Rhodopseudomonas palustris], encoded by couB (Q6N8W6); cofactors: Mg2+
   enzyme: 4-coumarate:CoA ligase [Hypericum calycinum], encoded by CNL (J9ZU73); activated by Mg2+, K+; located in peroxisome
   enzyme: 4-coumarate coenzyme A ligase [Lithospermum erythrorhizon], encoded by LE4CL-1 (Q42879); activated by Mg2+ (allosteric); located in cytosol
   enzyme: 4-coumaroyl-CoA synthetase [Sphingomonas sp. SYK6], encoded by ferA (Q8RR27)
   enzyme: 4-coumarate coenzyme A ligase, gene not recorded
   enzyme: 4-coumarate--CoA ligase [Petroselinum crispum], encoded by 4CL2 (P14913); cofactors: Mg2+
   enzyme: 4-coumarate coenzyme A ligase, gene not recorded; cofactors: Mg2+
2. (E)-4-coumaroyl-CoA + H2O => 3S-(4-hydroxyphenyl)-3-hydroxy-propanoyl-CoA (EC 4.2.1.17; RXN-11244)
   enzyme: 4-coumaroyl-CoA hydratase [Sphingomonas sp. SYK6], encoded by ferB (Q8RR28)
   enzyme: 4-coumaroyl-CoA hydratase [Rhodopseudomonas palustris], encoded by couA (Q6N8W7)
3. 3S-(4-hydroxyphenyl)-3-hydroxy-propanoyl-CoA => 4-hydroxybenzaldehyde + acetyl-CoA (EC 4.1.2; RXN-13392)
   enzyme: 4-coumaroyl-CoA aldolase [Rhodopseudomonas palustris], encoded by couA (Q6N8W7)
   enzyme: 4-hydroxybenzaldehyde synthase [Sphingomonas sp. SYK6], encoded by ferB (Q8RR28)
4. 4-hydroxybenzaldehyde + NAD(P)+ + H2O => 4-hydroxybenzoate + NAD(P)H + 2 H+ (EC 1.2.1.67; RXN-13394)
   enzyme: 4-hydroxybenzaldehyde dehydrogenase [Sphingomonas sp. SYK6], encoded by ligV (A2PZP3)
5. 4-hydroxybenzoate + oxygen + NADPH + H+ => protocatechuate + H2O + NADP+ (EC 1.14.13.2; 4-HYDROXYBENZOATE-3-MONOOXYGENASE-RXN)
   enzyme: 4-hydroxybenzoate hydroxylase [Pseudomonas sp. CBS3], encoded by pobA (A5JTM8)
   enzyme: p-hydroxybenzoate hydroxylase [Pseudomonas putida], encoded by pobA (Q9R9T1); cofactors: FAD; inhibited by 4-fluorobenzoate (noncompetitive), 4-aminobenzoate (noncompetitive), protocatechuate (noncompetitive), salicylate (noncompetitive), iodoacetate, p-hydroxymercuribenzoate, 3-hydroxybenzoate (noncompetitive), benzoate (noncompetitive)
   enzyme: 4-hydroxybenzoate 3-monooxygenase [Marinomonas mediterranea MMB-1], encoded by pobA (F2JUE7)
   enzyme: 4-hydroxybenzoate 3-monooxygenase [Hormoscilla spongeliae SP12], encoded by bmp12 (A0A1S6M1N0)
   enzyme: p-hydroxybenzoate hydroxylase [Pseudomonas fluorescens], encoded by pobA (P00438); cofactors: FAD; inhibited by 4-hydroxybenzaldehyde (competitive), 4-coumarate (competitive), chloride, iodide, 4-aminobenzoate (competitive)

Genes (13): 4CL2, CNL, couB, 4CL1, LE4CL-1, ferA, 4CL3, 4CL5, ferB, couA, ligV, pobA, bmp12

Identifier: PWY-8002
Synonyms: p-coumarate degradation (aerobic)
Pathway class: Phenylpropanoid Derivative Degradation
Expected taxonomic range: Bacteria
Key reactions: 3-(4-hydroxyphenyl)-3-hydroxy-propionyl-CoA aldolase
